Drug: Promolate (INN)
KEGG drug D08433
Also called: Atusil (TN)

Properties
  Formula: C16H23NO4
  Exact mass: 293.1627
  Mol weight: 293.36

Efficacy
  Antitussive

Cross-references
  CAS: 3615-74-5
  PubChem: 96025119
  ChEBI: 230780
  LigandBox: D08433
  J-GLOBAL: J8.186H
